DUMP biosynthesis in Ehrlichia canis (strain Jake)

Class: Pyrimidine metabolism

Sub-pathway: dUMP from dCTP (dUTP route)
Step 1 of 2: dCTP deaminase, gene dcd (Ecaj_0707), UniProt Q3YRB6, EC 3.5.4.13
  dCTP + H2O + H(+) = dUTP + NH4(+) [RHEA:22680]
  Function: Catalyzes the deamination of dCTP to dUTP.
  Evidence for the pathway: by sequence model
Step 2 of 2: Deoxyuridine 5'-triphosphate nucleotidohydrolase, gene dut (Ecaj_0527), UniProt Q3YRU2, EC 3.6.1.23
  dUTP + H2O = dUMP + diphosphate + H(+) [RHEA:10248]
  Cofactors: Mg(2+)
  Function: This enzyme is involved in nucleotide metabolism: it produces dUMP, the immediate precursor of thymidine nucleotides and it decreases the intracellular concentration of dUTP so that uracil cannot be incorporated into DNA.
  Evidence for the pathway: by sequence model
